Pathway figure: Downregulation of VRK1 by p53 in Response to DNA Damage Is Mediated by the Autophagic Pathway
Paper: Downregulation of VRK1 by p53 in Response to DNA Damage Is Mediated by the Autophagic Pathway. Alberto Valbuena, et al. PLoS One. 2011;6(2):e17320. PMC3046209, F6
Candidate Homo sapiens genes, from OCR of the figure and alias matching: MDM2, VRK1, TP53, DRAM1

Caption: Several types of DNA damage mechanisms can induce VRK1, stabilizing and activating p53-dependent transcription (black line). Among the p53-induced genes, Hdm2 promotes p53 degradation via ubiquitylation (blue line), and DRAM induces VRK1 degradation in the lysosome (red line). VRK1 and DRAM are in the same late endosomal vesicle that fuses to lysosomes, but do not interact directly. PP: unknown phosphatase.
